# CSNK1G3
Type: protein
Organism: Homo sapiens
Identifier: Q9Y6M4
Protein name: Casein kinase I isoform gamma-3

Targets:
- CSNK1G3 up-regulates the activity of LRP6 by phosphorylation at Thr1493, Thr1479. PMID 35487243
- CSNK1G3 stabilizes LYN by phosphorylation at Ser13. PMID 33004926